bismuth tripotassium dicitrate
Homo sapiens, Comparative Toxicogenomics Database, MeSH C002791

Bismuth tripotassium dicitrate results in increased expression of mRNA:
- ADI1, AHCY, AMD1, APIP, BCAT2, CDO1, CHAC2, CHMP3, CTH, ENOPH1, G6PD, GCLC, GCLM, GGCT, GOT2, GPX8, GSR, GSS, GSTA4, GSTK1, GSTM3, GSTO1, GSTP1, HSPA1A, HSPA1B, HSPA1L, HSPA6, HSPA8, IDH1, LACC1, LAP3, LDHA, LDHAL6B, LDHB, LDHC, MAT2A, MAT2B, MDH1, MDH2, MGST1, MGST2, MGST3, MRI1, ODC1, PGD, PHGDH, PRDX6, PSAT1, RRM1, RRM2B, SDSL, SMS, SRM, TAT, TFRC, TST, TXNDC12 (PMID 39332791)

Bismuth tripotassium dicitrate results in decreased expression of mRNA:
- AHCYL2, CHAC1, GGT1, GGT7, GPX1, GPX2, GPX3, GPX4, GSTA2, GSTA3, IL4I1, KYAT1, MPST, MTAP, MTR, OPLAH, RRM2, SDS (PMID 39332791)

Interactions in context:
- bismuth tripotassium dicitrate inhibits the reaction [[IL1B protein co-treated with TNF protein co-treated with IFNG protein] results in increased activity of NOS2 protein] (PMID 11076874)
- TFRC protein affects the uptake of bismuth tripotassium dicitrate (PMID 39332791)

Effects on cell and tissue processes:
- [2-aminoethyl diphenylborinate affects import into cell] which results in decreased uptake of bismuth tripotassium dicitrate, in Kidney Tubules, Proximal, Epithelial Cells, Cell Line, Transformed (PMID 39332791)
- [[2-aminoethyl diphenylborinate affects response to bismuth] which affects import into cell] which results in decreased uptake of bismuth tripotassium dicitrate, in Kidney Tubules, Proximal, Epithelial Cells, Cell Line, Transformed (PMID 39332791)
- [Brefeldin A affects import into cell] which results in decreased uptake of bismuth tripotassium dicitrate, in Kidney Tubules, Proximal, Epithelial Cells, Cell Line, Transformed (PMID 39332791)
- [[Brefeldin A affects response to bismuth] which affects import into cell] which results in decreased uptake of bismuth tripotassium dicitrate, in Kidney Tubules, Proximal, Epithelial Cells, Cell Line, Transformed (PMID 39332791)
- [Buthionine Sulfoximine affects import into cell] which results in decreased uptake of bismuth tripotassium dicitrate, in Kidney Tubules, Proximal, Epithelial Cells, Cell Line, Transformed (PMID 39332791)
- [[Buthionine Sulfoximine affects response to bismuth] which affects import into cell] which results in decreased uptake of bismuth tripotassium dicitrate, in Kidney Tubules, Proximal, Epithelial Cells, Cell Line, Transformed (PMID 39332791)
- [Chloroquine affects import into cell] which results in decreased uptake of bismuth tripotassium dicitrate, in Kidney Tubules, Proximal, Epithelial Cells, Cell Line, Transformed (PMID 39332791)
- [[Chloroquine affects response to bismuth] which affects import into cell] which results in decreased uptake of bismuth tripotassium dicitrate, in Kidney Tubules, Proximal, Epithelial Cells, Cell Line, Transformed (PMID 39332791)
- [Chlorpromazine affects import into cell] which results in decreased uptake of bismuth tripotassium dicitrate, in Kidney Tubules, Proximal, Epithelial Cells, Cell Line, Transformed (PMID 39332791)
- [[Chlorpromazine affects response to bismuth] which affects import into cell] which results in decreased uptake of bismuth tripotassium dicitrate, in Kidney Tubules, Proximal, Epithelial Cells, Cell Line, Transformed (PMID 39332791)
- [Nocodazole affects import into cell] which results in decreased uptake of bismuth tripotassium dicitrate, in Kidney Tubules, Proximal, Epithelial Cells, Cell Line, Transformed (PMID 39332791)
- [[Nocodazole affects response to bismuth] which affects import into cell] which results in decreased uptake of bismuth tripotassium dicitrate, in Kidney Tubules, Proximal, Epithelial Cells, Cell Line, Transformed (PMID 39332791)
- [2-aminoethyl diphenylborinate affects response to bismuth] which results in decreased uptake of bismuth tripotassium dicitrate, in Kidney Tubules, Proximal, Epithelial Cells, Cell Line, Transformed (PMID 39332791)
- [Brefeldin A affects response to bismuth] which results in decreased uptake of bismuth tripotassium dicitrate, in Kidney Tubules, Proximal, Epithelial Cells, Cell Line, Transformed (PMID 39332791)
- [Buthionine Sulfoximine affects response to bismuth] which results in decreased uptake of bismuth tripotassium dicitrate, in Kidney Tubules, Proximal, Epithelial Cells, Cell Line, Transformed (PMID 39332791)
- [Chloroquine affects response to bismuth] which results in decreased uptake of bismuth tripotassium dicitrate, in Kidney Tubules, Proximal, Epithelial Cells, Cell Line, Transformed (PMID 39332791)
- [Chlorpromazine affects response to bismuth] which results in decreased uptake of bismuth tripotassium dicitrate, in Kidney Tubules, Proximal, Epithelial Cells, Cell Line, Transformed (PMID 39332791)
- [Nocodazole affects response to bismuth] which results in decreased uptake of bismuth tripotassium dicitrate, in Kidney Tubules, Proximal, Epithelial Cells, Cell Line, Transformed (PMID 39332791)
